Organism: Homo sapiens
Category: Metabolite Pathway / Drug Action

Summary
Dacarbazine, also known as dimethyltriazenoimidazole carboxamide (DTIC) (imidazole carboxamide), is a synthetic antineoplastic agent from the alkylating agent class. It is indicated to treat metastatic malignant melanoma, advanced soft tissue sarcoma, pheochromocytoma, advanced medullary thyroid cancer, and Hidgkin's disease (secondary-line therapy). This drug is a synthetic analog of a naturally occurring purine precursor: 5-amino-1H-imidazole-4-carboxamide (AIC). The mechanism of action of dacarbazine is still undefined, but it is thought to act as an alkylating agent because of its structure. Some other theories include DNA synthesis inhibition by its action as a purine analog and interaction with SH groups. This antineoplastic is not cell cycle-phase specific. DTIC is enzymatically activated in the liver to form the 5-(3-monomethyl-1-triazenyl)-1H-imidazole-4-carboxamide (MTIC) molecule. This chemical product inhibits DNA and RNA synthesis by forming carbonium ions with the formation of diazomethane. It is thought to methylate at the O-6 and N-7 positions on the guanine bases. This drug is administered as an intravenous injection.

Proteins
Cytochrome P450 2A6 (CYP2A6, P11509); Cytochrome P450 2A7 (CYP2A7, P20853); Cytochrome P450 2A13 (CYP2A13, Q16696); Cytochrome P450 2B6 (CYP2B6, P20813); Cytochrome P450 3A7 (CYP3A7, P24462); Cytochrome P450 3A4 (CYP3A4, P08684); Cytochrome P450 3A5 (CYP3A5, P20815); Cytochrome P450 3A43 (CYP3A43, Q9HB55)

Compounds and other labels in the diagram
5-Aminoimidazole-4-carboxamide; 7-Methylguanine; Apoptosis; Dacarbazine; Guanine; Liver; Water

References
PMID 29126136, PMID 35260531, PMID 26940170, PMID 3098406, PMID 24284332, PMID 9409631, PMID 2726448, PMID 2748347, PMID 2322567, PMID 7668294, PMID 15057824, PMID 11016631, PMID 15063809, PMID 11470993, PMID 15190123, PMID 2573390, PMID 2722762

Pathway: Dacarbazine Action Pathway (SMP0126644)